Reaction: UDP (MNXM1102128) + H(+) (MNXM1) + 1,6-beta-D-galactosylgalactogen (MNXM9547) = UDP-alpha-D-galactose (MNXM1104754) + galactogen (MNXM740873)
Mass and charge balanced.
Compounds:
- UDP (MNXM1102128; chebi:58223), C9H11N2O12P2, charge -3, SMILES O=C1C=CN([C@@H]2O[C@H](COP(=O)([O-])OP(=O)([O-])[O-])[C@@H](O)[C@H]2O)C(=O)N1
- H(+) (MNXM1; mnx:PROTON), H, charge 1, SMILES [H+]
- 1,6-beta-D-galactosylgalactogen (MNXM9547; chebi:17914), C24H42O21, charge 0, SMILES OC[C@H]1O[C@@H](OC[C@H]2O[C@@H](O[C@@H]3[C@@H](O)[C@H](O)O[C@H](CO[C@@H]4O[C@H](CO)[C@H](O)[C@H](O)[C@H]4O)[C@@H]3O)[C@H](O)[C@@H](O)[C@H]2O)[C@H](O)[C@@H](O)[C@H]1O
- UDP-alpha-D-galactose (MNXM1104754; chebi:66914), C15H22N2O17P2, charge -2, SMILES O=C1C=CN([C@@H]2O[C@H](COP(=O)([O-])OP(=O)([O-])O[C@H]3O[C@H](CO)[C@H](O)[C@H](O)[C@H]3O)[C@@H](O)[C@H]2O)C(=O)N1
- galactogen (MNXM740873; chebi:16883), C18H32O16, charge 0, SMILES OC[C@H]1O[C@@H](OC[C@H]2O[C@@H](O)[C@H](O)[C@@H](O[C@@H]3O[C@H](CO)[C@H](O)[C@H](O)[C@H]3O)[C@H]2O)[C@H](O)[C@@H](O)[C@H]1O

The same reaction in each source database:
- KEGG: UDP-alpha-D-galactose + Galactogen <=> UDP + (1->6)-beta-D-Galactosylgalactogen

Names: UDP-alpha-D-galactose:galactogen 6-beta-D-galactosyltransferase; galactogen 6beta-galactosyltransferase
EC numbers: 2.4.1.205 (galactogen 6beta-galactosyltransferase)
Source identifiers: KEGG R03679
MetaNetX MNXR108334
